# UIMC1
Organism: Homo sapiens
Identifier: Q96RL1
Protein name: BRCA1-A complex subunit RAP80

Regulation collected from pathway and interaction resources:
1. CDK1 (Cyclin-dependent kinase 1) acts on UIMC1 [HINT, PhosphoSite, REACH, Sparser, iPTMnet; PMID 19615732, 23264621, 28569838]
2. ATM (Serine-protein kinase ATM) acts on UIMC1 [PhosphoSite, SPIKE, Sparser, iPTMnet; PMID 21037856, 17525332]
3. UBE2I (SUMO-conjugating enzyme UBC9) activates UIMC1 [SPIKE, Wang; PMID 17698038, 19549727]
4. ATR (Serine/threonine-protein kinase ATR) activates UIMC1 [PhosphoSite, SPIKE, iPTMnet; PMID 18519686]
5. BLM (RecQ-like DNA helicase BLM) activates UIMC1 [SIGNOR; PMID 23708797]
6. CSNK2A1 (Casein kinase II subunit alpha) acts on UIMC1 [PhosphoSite, iPTMnet; PMID 26719330]
7. SUMO1 (Small ubiquitin-related modifier 1) activates UIMC1 [SPIKE; PMID 17698038]
8. Signalling regulators without a cited paper, each acts on UIMC1: CHEK1 [HPRD, PhosphoSite, iPTMnet, phosphoELM]
9. E2F4 (Transcription factor E2F4) regulates transcription of UIMC1 [HTRIdb, PAZAR, ReMap, DoRothEA confidence B; PMID 17531812]
10. ESR1 (Estrogen receptor) regulates transcription of UIMC1 [HTRIdb; PMID 18414489]
11. MYC (Myc proto-oncogene protein) regulates transcription of UIMC1 [HTRIdb; PMID 18414489]
12. Phosphorylation at Ser44 by CSNK2A1 [PhosphoSite]
13. Phosphorylation at Ser46 by CSNK2A1 [PhosphoSite]
14. Phosphorylation at Ser205 by ATR [PhosphoSite]; ATM [PhosphoSite]
15. Phosphorylation at Ser627 by CHEK1 [HPRD, PhosphoSite, phosphoELM]
16. Phosphorylation at Ser677 by CDK1 [PhosphoSite, REACH, Sparser; PMID 23264621, 28569838]
17. Binding partners, no direction known: ABRAXAS1 [HINT, HPRD, IntAct, SPIKE; PMID 17525340, 17643121, 17643122, 18077395, 19261746, 19261748, 19615732]; BRCC3 [HINT, IntAct; PMID 18077395, 19202061, 19261748, 19615732]; INO80B [HPRD, SPIKE; PMID 16169070]; MDC1 [BioGRID, HINT; PMID 21857162, 21622030, 24240613]; NR6A1 [HINT, HPRD; PMID 12080054, 17416745]; SKIL [HPRD, SPIKE; PMID 15231748]; SUMO2 [BioGRID, HINT, Lit-BM-17; PMID 26719330, 22689573, 32786267, 23211528]; TRAIP [BioGRID, HINT, Lit-BM-17; PMID 34867056, 26781088]; UBA52 [DIP, HINT; PMID 23562397, 23823328]; UBC [BioGRID, DIP, HINT, Lit-BM-17; PMID 19944020, 20698691, 24627472, 23562397, 23823328, 17311814, 17525341, 19261749, 19305427, 19536136, 22350954, 22605335, 22689573, 23314748, 25756347, 28082312, 28190767, 30668904, 31699778, 35938958, 19015238, 23211528]

Intercellular roles and location: intracellular